1,2,3-Tribromopropane degradation pathway (EAWAG Biocatalysis/Biodegradation Database)

1,2,3-Tribromopropane Pathway Map
1,2,3-Tribromopropane (TBP) is toxic organic compounds that has been released into environment via agricultural usage or the improper disposal of industrial waste (Bosma et al., 1999). 1,2,3-Tribromopropane is potent in causing organ damage (kidney and testis) in rats. Extensive necrosis is evident at 85 mumol/kg in kidney and at 170 mumol/kg in testis (Lag et al., 1994). Also 1,2,3-tribromopropane causes DNA damages. It has been shown that 1,2,3-tribromopropane is mutagenic in strains TA1535 and TA100 of Salmonella typhurinum (Lag et al., 1991). Also 1,2,3-tribromopropane induces dominant lethal mutation in the early spermatide stage of SD male rats (Saito-Suzuki et al., 1982).
The recombinant strain Agrobacterium radiobacter strain AD1(pTB3) has the ability to utilize 1,2,3-tribromopropane as a sole carbon source. The initial step in the degradation of 1,2,3-tribromopropane is dehalohenation to 2,3-dibromo-1-propanol (Bosma et al., 1999).
Organisms known to start this pathway: Agrobacterium radiobacter AD1(pTB3).

Reactions in order from the starting compound:
1. 1,2,3-Tribromopropane + H2O => 2,3-Dibromo-1-propanol + HBr; catalysed by haloalkane dehalogenase (EC 3.8.1.5); rule bt0022: Dihalomethyl derivative to 1-Halo-1-methylalcohol derivative; reference: Newman J, Peat TS, Richard R, Kan L, Swanson PE, Affholter JA, Holmes IH, Schindler JF, Unkefer CJ, Terwilliger TC. Biochemistry (1999) 38(49): 16105-14.
2. 2,3-Dibromo-1-propanol => (RS)-3-Bromo-1,2-epoxypropane + HBr; catalysed by halohydrin epoxidase A (EC 4.5.1.-); rule bt0066: 1-Halo, 2-hydroxyaliphatic to 1,2-Epoxyaliphatic; reference: Nakamura T, Nagasawa T, Yu F, Watanabe I, Yamada H. Appl Environ Microbiol (1994) 60(4): 1297-301.
3. (RS)-3-Bromo-1,2-epoxypropane + H2O => (RS)-3-Bromo-1,2-propanediol; catalysed by epoxide hydrolase A (EC 3.3.2.-); rule bt0050: Epoxide to Glycol; reference: Nardini M, Ridder IS, Rozeboom HJ, Kalk KH, Rink R, Janssen DB, Dijkstra BW. J Biol Chem (1999) 274(21): 14579-86.
4. (RS)-3-Bromo-1,2-propanediol => (RS)-3-Hydroxy-1,2-epoxypropane + HBr; catalysed by halohydrin epoxidase A (EC 4.5.1.-); rule bt0066: 1-Halo, 2-hydroxyaliphatic to 1,2-Epoxyaliphatic; reference: Nakamura T, Nagasawa T, Yu F, Watanabe I, Yamada H. Appl Environ Microbiol (1994) 60(4): 1297-301.
5. (RS)-3-Hydroxy-1,2-epoxypropane + H2O => Glycerol; catalysed by epoxide hydrolase A (EC 3.3.2.-); rule bt0050: Epoxide to Glycol; reference: Nakamura T, Nagasawa T, Yu F, Watanabe I, Yamada H. J Bacteriol (1992) 174(23): 7613-9.
Shares reactions with the pathways: 1,3-Dichloro-2-propanol.

Text map:
                                  1,2,3-Tribromopropane
                           Agrobacterium radiobacter strain AD1(pTB3)
                                            |
                                            |
                                            | haloalkane
                                            | dehalogenase
                                            |
                                            v
                                2,3-Dibromo-1-propanol
                                            |
                                            |
                                            | halohydrin hydrogen-
                                            | halide-lyase A
                                            |
                                            v
	                      (RS)-3-Bromo-1,2-epoxypropane
                                            |
                                            |
                                            | epoxide
                                            | hydrolase A
                                            |
                                            v
                               (RS)-3-Bromo-1,2-propanediol
                                            |
                                            |
                                            | halohydrin hydrogen-
                                            | halide-lyase A
                                            |
                                            v
                              (RS)-3-Hydroxy-1,2-epoxypropane
                                            |
                                            |
                                            | epoxide
                                            | hydrolase A
                                            |
                                            v
                                         Glycerol
                                            |
                                            |
                                            |
                                            |
                                            |
                                            v
                                       Intermediary
                                        Metabolism
                                           KEGG